Pathway: glycerophospholipid metabolism
Organism: Saccharolobus islandicus (strain M.16.4 / Kamchatka #3) (Sulfolobus islandicus)

Class: Membrane lipid metabolism

Member: Geranylgeranylglyceryl phosphate synthase, gene M164_1886, UniProt C4KIS5, EC 2.5.1.41
  sn-glycerol 1-phosphate + (2E,6E,10E)-geranylgeranyl diphosphate = sn-3-O-(geranylgeranyl)glycerol 1-phosphate + diphosphate [RHEA:23404]
  Cofactors: Mg(2+)
  Location: Cytoplasm
  Function: Prenyltransferase that catalyzes the transfer of the geranylgeranyl moiety of geranylgeranyl diphosphate (GGPP) to the C3 hydroxyl of sn-glycerol-1-phosphate (G1P). This reaction is the first ether-bond-formation step in the biosynthesis of archaeal membrane lipids.
  Evidence for the pathway: by sequence model
Member: CDP-archaeol synthase, gene carS (M164_1356), UniProt C4KH98, EC 2.7.7.67
  2,3-bis-O-(geranylgeranyl)-sn-glycerol 1-phosphate + CTP + H(+) = CDP-2,3-bis-O-(geranylgeranyl)-sn-glycerol + diphosphate [RHEA:25690]
  Cofactors: Mg(2+)
  Location: Cell membrane; Multi-pass membrane protein
  Evidence for the pathway: by sequence model
Member: Glycerol-1-phosphate dehydrogenase [NAD(P)+], gene egsA (M164_1374), UniProt C4KHB6, EC 1.1.1.261
  sn-glycerol 1-phosphate + NAD(+) = dihydroxyacetone phosphate + NADH + H(+) [RHEA:21412]
  sn-glycerol 1-phosphate + NADP(+) = dihydroxyacetone phosphate + NADPH + H(+) [RHEA:21416]
  Cofactors: Zn(2+)
  Location: Cytoplasm
  Evidence for the pathway: by sequence model
